KN 62
Rattus norvegicus, Comparative Toxicogenomics Database, MeSH C063302

KN 62 results in decreased activity of protein:
- Camk4 (PMID 23435869)
- Nr1i3 (PMID 11075820)

KN 62 results in decreased phosphorylation of protein:
- Mapk1, Mapk3 (PMID 30940546)

Interactions in context:
- KN 62 inhibits the reaction [Carbamazepine results in increased expression of ABCC1 protein] (PMID 18473823)
- KN 62 inhibits the reaction [Phenobarbital results in increased expression of ABCC1 protein] (PMID 18473823)
- KN 62 inhibits the reaction [Phenytoin results in increased expression of ABCC1 protein] (PMID 18473823)
- KN 62 inhibits the reaction [Carbamazepine results in increased expression of ABCC2 protein] (PMID 18473823)
- KN 62 inhibits the reaction [Phenobarbital results in increased expression of ABCC2 protein] (PMID 18473823)
- KN 62 inhibits the reaction [Phenytoin results in increased expression of ABCC2 protein] (PMID 18473823)
- KN 62 inhibits the reaction [LIF protein results in increased expression of ACTA1 protein] (PMID 11073891)
- KN 62 inhibits the reaction [LIF protein results in increased activity of CAMK2A protein] (PMID 11073891)
- KN 62 inhibits the reaction [LIF protein results in increased activity of CAMK4 protein] (PMID 11073891)
- [KN 62 results in decreased activity of CAMK4 protein] which results in decreased susceptibility to Resveratrol (PMID 23435869)
- KN 62 inhibits the reaction [Phenylephrine results in increased expression of CAV3 mRNA] (PMID 15725944)
- KN 62 inhibits the reaction [Phenylephrine results in increased expression of CAV3 protein] (PMID 15725944)
- KN 62 inhibits the reaction [2,3,4,5-Tetrahydro-7,8-dihydroxy-1-phenyl-1H-3-benzazepine results in increased phosphorylation of CREB1 protein] (PMID 14622123)
- KN 62 inhibits the reaction [Amphetamine results in increased phosphorylation of CREB1 protein] (PMID 14622123)
- KN 62 inhibits the reaction [Dopamine results in increased phosphorylation of CREB1 protein] (PMID 14622123)
- KN 62 inhibits the reaction [ursodoxicoltaurine results in increased phosphorylation of and results in increased activity of CREB1 protein] (PMID 15861431)
- KN 62 inhibits the reaction [Amphetamine results in increased phosphorylation of CREBA protein] (PMID 12060798)
- KN 62 inhibits the reaction [[EDN1 protein binds to and results in increased activity of EDNRB protein] which results in increased activity of NOS1 protein] (PMID 15245872)
- KN 62 inhibits the reaction [[EDN3 protein binds to and results in increased activity of EDNRB protein] which results in increased activity of NOS1 protein] (PMID 15245872)
- KN 62 inhibits the reaction [Amphetamine results in increased phosphorylation of ELK1 protein] (PMID 12060798)
- KN 62 inhibits the reaction [LIF protein results in increased expression of FOS protein] (PMID 11073891)
- KN 62 inhibits the reaction [Potassium Chloride results in increased expression of GAP43 mRNA] (PMID 18004999)
- KN 62 inhibits the reaction [LIF protein results in increased expression of NPPA protein] (PMID 11073891)
- KN 62 inhibits the reaction [LIF protein results in increased expression of NPPB protein] (PMID 11073891)
- KN 62 inhibits the reaction [Amphetamine results in increased phosphorylation of MAPK1 protein] (PMID 12060798)
- KN 62 inhibits the reaction [Bmk NT1 toxin, Buthus martensii Karsch results in increased phosphorylation of MAPK1 protein] (PMID 30940546)
- KN 62 inhibits the reaction [Amphetamine results in increased phosphorylation of MAPK3 protein] (PMID 12060798)
- KN 62 inhibits the reaction [Bmk NT1 toxin, Buthus martensii Karsch results in increased phosphorylation of MAPK3 protein] (PMID 30940546)
- KN 62 inhibits the reaction [Phenylephrine results in increased expression of MEF2C mRNA] (PMID 10737771)
- KN 62 inhibits the reaction [[Bicuculline co-treated with 4-Aminopyridine] affects the localization of NCOR2 protein] (PMID 15773917)
- Estradiol inhibits the reaction [KN 62 results in decreased activity of NR1I3 protein] (PMID 11075820)
- Estrone inhibits the reaction [KN 62 results in decreased activity of NR1I3 protein] (PMID 11075820)
- KN 62 inhibits the reaction [Dexamethasone results in increased expression of NR1I3 protein] (PMID 18473823)
- KN 62 inhibits the reaction [Histamine results in increased expression of NTF3 protein] (PMID 21276809)
- KN 62 inhibits the reaction [methylhistaprodifen results in increased expression of NTF3 protein] (PMID 21276809)
- KN 62 affects the reaction [Ionomycin results in increased expression of PPARGC1A mRNA] (PMID 17516843)
- KN 62 inhibits the reaction [[Bicuculline co-treated with 4-Aminopyridine] promotes the reaction [Alitretinoin results in increased activity of RARA protein]] (PMID 15773917)
- KN 62 inhibits the reaction [Potassium Chloride results in increased expression of SYN1 mRNA] (PMID 18004999)

Effects on cell and tissue processes:
- KN 62 inhibits the reaction [Ozone results in increased apoptotic process], in Spinal Cord, Neurons, Cells, Cultured (PMID 25193615)
- KN 62 inhibits the reaction [Ozone results in increased cell death], in Spinal Cord, Neurons, Cells, Cultured (PMID 25193615)
- KN 62 inhibits the reaction [Bmk NT1 toxin, Buthus martensii Karsch results in decreased cell growth], in Cerebrum, Neurons, Cells, Cultured (PMID 30940546)
- KN 62 inhibits the reaction [3'-O-(4-benzoyl)benzoyladenosine 5'-triphosphate affects cellular calcium ion homeostasis], in Aorta (PMID 25704409)
- [KN 62 results in decreased activity of CAMK4 protein] inhibits the reaction [Resveratrol affects positive regulation of CREB transcription factor activity], in Brain (PMID 23435869)
- KN 62 inhibits the reaction [3'-O-(4-benzoyl)benzoyladenosine 5'-triphosphate results in increased positive regulation of neurotransmitter secretion], in Brain, Cerebellum, Neurons, Cells, Cultured (PMID 18242779)
- KN 62 inhibits the reaction [3'-O-(4-benzoyl)benzoyladenosine 5'-triphosphate results in increased vasoconstriction], in Aorta (PMID 25704409)
